A KEGG ortholog group

[Pathways]
- Fanconi anemia pathway (map03460)
- Epstein-Barr virus infection (map05169)
- Pathways in cancer (map05200)
- Transcriptional misregulation in cancer (map05202)
- Colorectal cancer (map05210)
- Pancreatic cancer (map05212)
- Endometrial cancer (map05213)
- Glioma (map05214)
- Thyroid cancer (map05216)
- Basal cell carcinoma (map05217)
- Melanoma (map05218)
- Chronic myeloid leukemia (map05220)
- Small cell lung cancer (map05222)
- Non-small cell lung cancer (map05223)
- Breast cancer (map05224)
- Hepatocellular carcinoma (map05225)
- Gastric cancer (map05226)

[Functional classification]
- KEGG Orthology (KO) > Brite Hierarchies > Protein families: genetic information processing > DNA repair and recombination proteins
- Enzymes > 2. Transferases > 2.7  Transferring phosphorus-containing groups > 2.7.7  Nucleotidyltransferases > 2.7.7.7  DNA-directed DNA polymerase
- DNA repair and recombination proteins > Eukaryotic type > TLS (translesion DNA synthesis) factors > Y-family DNA polymerases
- DNA polymerases [br01612.html] > DNA polymerases in prokaryotes, eukaryotes and viruses

The ortholog described above: DNA polymerase kappa
KEGG ortholog K03511
Symbol: POLK
EC: 2.7.7.7

[Genes in model organisms]
- Homo sapiens (human): POLK
- Mus musculus (house mouse): Polk
- Caenorhabditis elegans (nematode): polk-1
- Arabidopsis thaliana (thale cress): AT1G49980
- Rattus norvegicus (rat): Polk
- Danio rerio (zebrafish): polk
- Schizosaccharomyces pombe (fission yeast): kpa1

[Cross-references]
- GO: 0016450

[References]
- Ogi T et al. Mutation enhancement by DINB1, a mammalian homologue of the Escherichia coli mutagenesis protein dinB. Genes Cells 4:607-18 (1999) doi:10.1046/j.1365-2443.1999.00289.x
- Gerlach VL et al. Purification and characterization of pol kappa, a DNA polymerase encoded by the human DINB1 gene. J Biol Chem 276:92-8 (2001) doi:10.1074/jbc.M004413200
